EC 1.2.1.75: malonyl-CoA reductase (malonate semialdehyde-forming) (BRENDA) (part 1 of 2)
Reaction: malonate semialdehyde + CoA + NADP+ = malonyl-CoA + NADPH + H+
Class: Oxidoreductases > Acting on the aldehyde or oxo group of donors > With NAD+ or NADP+ as acceptor
Synonyms: malonate-semialdehyde dehydrogenase, malonyl CoA reductase (malonate semialdehyde-forming), malonyl-CoA reductase, MCR
BRENDA pathways: CO2 fixation in Crenarchaeota
KEGG pathways: Butanoate metabolism; Microbial metabolism in diverse environments; Propanoate metabolism; Pyrimidine metabolism
MetaCyc pathways: 3-hydroxypropanoate cycle; 3-hydroxypropanoate/4-hydroxybutanate cycle; beta-alanine degradation III; crotonyl-CoA/ethylmalonyl-CoA/hydroxybutyryl-CoA cycle (engineered); glyoxylate assimilation; succinate fermentation to butanoate; uracil degradation III

Protein in Chloroflexus aurantiacus: studied in [Strauss 1993]; bifunctional aldehyde dehydrogenase plus alcohol dehydrogenase [Huegler 2002]; mcr (Q6QQP7) [Cheng 2016, Kildegaard 2016, Liu 2013, Zhou 2020, Lama 2021, Chang 2020, Suyama 2017]; mcr (Q6QQP7) (bifunctional enzyme) [Lee 2018, Liu 2017, Ji 2018, Takayama 2018]; mcr (Q6QQP7) (mcr (Q6QQP7): bifunctional enzyme) [Liang 2019, Nguyen 2020]
Natural substrates and products in Chloroflexus aurantiacus: malonate semialdehyde + NADPH + H+ -> 3-hydroxypropionic acid + NADP+ [Zhou 2020, Lama 2021, Chang 2020, Liang 2019, Suyama 2017, Nguyen 2020]; malonyl-CoA + NADPH + H+ -> malonate semialdehyde + CoA + NADP+ [Zhou 2020, Lama 2021, Chang 2020, Lee 2018, Liu 2017, Ji 2018, Liang 2019, Suyama 2017, Nguyen 2020, Takayama 2018]
Substrates and products in Chloroflexus aurantiacus: malonyl-CoA + NADPH + H+ -> malonate semialdehyde + NADP+ + CoA [Strauss 1993, Huegler 2002]; enzyme additionally catalyzes the second reduction step of malonate semialdehyde + NADPH + H+ to 3-hydroxypropionate + NADP+. Reverse reaction starting with 3-hydroxypropionate does not require CoA and probably stops at malonate semialdehyde. No substrates are acetyl-CoA, propionyl-CoA, succinyl-CoA, or glyoxylate [Huegler 2002]; malonyl-CoA + NADPH + H+ -> malonate semialdehyde + CoA + NADP+ [Liu 2013]; the bifunctional enzyme shows malonate semialdehyde reduction activity, EC 1.1.1.298, and also malonyl-CoA reduction activity. The C-terminal subdomain MCR-C reduces malonyl-CoA to malonate semialdehyde, while the N-terminal subdomain MCR-N reduces malonate semialdehyde to 3-HP [Takayama 2018]
Cofactors in Chloroflexus aurantiacus: no cofactor: NADH [Strauss 1993]; NADPH [Strauss 1993, Huegler 2002, Liu 2013, Chang 2020, Lee 2018, Liu 2017, Ji 2018, Liang 2019, Suyama 2017, Nguyen 2020, Takayama 2018]; no cofactor: NADH, NAD+ [Huegler 2002]; NADP+ [Huegler 2002]; NADPH (dependent on) [Zhou 2020, Lama 2021]
Metals and ions in Chloroflexus aurantiacus: Ca2+ (stimulation in decreasing order: Fe2+, Ca2+, Mg2+) [Huegler 2002]; Fe2+ (stimulation in decreasing order: Fe2+, Ca2+, Mg2+) [Huegler 2002]; Mg2+ (stimulation in decreasing order: Fe2+, Ca2+, Mg2+) [Huegler 2002]
Inhibitors (-) in Chloroflexus aurantiacus: EDTA (0.5 mM, 85% inhibition) [Huegler 2002]
KM in Chloroflexus aurantiacus: 0.025 mM for NADPH (55°C, pH 7.8) [Huegler 2002]; 0.03 mM for malonyl-CoA (55°C, pH 7.8) [Huegler 2002]; 0.0238 mM for NADPH (isolated C-terminal fragment, pH 7.8, 57°C) [Liu 2013]; 0.0417 mM for NADPH (pH 7.8, 57°C) [Liu 2013]
kcat in Chloroflexus aurantiacus: 50 s-1 for malonyl-CoA (55°C, pH 7.8) [Huegler 2002]; 7.81 s-1 for NADPH (pH 7.8, 57°C) [Liu 2013]; 18.6 s-1 for NADPH (isolated C-terminal fragment, pH 7.8, 57°C) [Liu 2013]
kcat/KM in Chloroflexus aurantiacus: 187 mM-1 s-1 for NADPH (pH 7.8, 57°C) [Liu 2013]; 782 mM-1 s-1 for NADPH (isolated C-terminal fragment, pH 7.8, 57°C) [Liu 2013]
Specific activity in Chloroflexus aurantiacus: 80 µmol/min/mg (45°C, pH 7.8) [Strauss 1993]; 10 µmol/min/mg (55°C, pH 7.8) [Huegler 2002]
Function in Chloroflexus aurantiacus: physiological function (the N-terminal region of MCR (MCR-N, amino acids 1-549) and the C-terminal region of MCR (MCR-C, amino acids 550-1219) are functionally distinct. Malonyl-CoA is reduced into free intermediate malonate semialdehyde with NADPH by the MCR-C fragment, and further reduced to 3-hydroxypropionate by the MCR-N fragment, the initial reduction of malonyl-CoA being rate limiting. The TGXXXG(A)X(1-2)G and YXXXK motifs are important for enzyme activities of both MCR-N and MCR-C fragments, and the enzyme activity increases when MCR is separated into two individual fragments. The MCR-C fragment has higher affinity for malonyl-CoA and 4-times higher Kcat/Km value than MCR) [Liu 2013]; metabolism (the bifunctional enzyme from Chloroflexus aurantiacus synthesizes 3-hydroxypropionate (3-HP) from acetate via malonyl-CoA in the malonyl-CoA reductase pathway, enzyme MCR shows malonyl-CoA reductase activity, EC 1.1.1.298, and converts malonyl-CoA to malonate semialdehyde and CoA using NADPH. The malonate semialdehyde is then reduced to 3-hydroxypropionic acid, overview) [Lee 2018]; metabolism (the bifunctional enzyme from Chloroflexus aurantiacus synthesizes 3-hydroxypropionate (3-HP) from malonyl-CoA via the malonyl-CoA reductase pathway, it shows malonyl-CoA reductase activity and converts malonyl-CoA to malonate semialdehyde and CoA using NADPH. The malonate semialdehyde is then reduced to 3-hydroxypropionic acid, EC 1.1.1.298. 3HP can be produced from several intermediates, such as glycerol, malonyl-CoA, and beta-alanine. Among all these biosynthetic routes, the malonyl-CoA pathway has some distinct advantages, including a broad feedstock spectrum, thermodynamic feasibility, and redox neutrality. Comparison of the different metabolic routes for 3HP biosynthesis from glycerol or glucose, overview) [Liu 2017]; physiological function (the bifunctional enzyme from Chloroflexus aurantiacus synthesizes 3-hydroxypropionate (3-HP) from malonyl-CoA via the malonyl-CoA reductase pathway, it shows malonyl-CoA reductase activity and converts malonyl-CoA to malonate semialdehyde and CoA using NADPH. The malonate semialdehyde is then reduced to 3-hydroxypropionic acid, EC 1.1.1.298, overview) [Liu 2017, Ji 2018]; metabolism (the bifunctional enzyme from Chloroflexus aurantiacus synthesizes 3-hydroxypropionate (3-HP) from malonyl-CoA via the malonyl-CoA reductase pathway, it shows malonyl-CoA reductase activity and converts malonyl-CoA to malonate semialdehyde and CoA using NADPH. The malonate semialdehyde is then reduced to 3-hydroxypropionic acid, EC 1.1.1.298, overview) [Ji 2018]
Function in Chloroflexus aurantiacus: metabolism (3-hydroxypropionic acid (3HP) production via MCR dependent pathway, overview. The bifunctional enzyme shows malonate semialdehyde reduction activity, EC 1.1.1.298, and also malonyl-CoA reduction activity) [Nguyen 2020]
Localisation in Chloroflexus aurantiacus: cytoplasm [Suyama 2017]
Source tissue in Chloroflexus aurantiacus: the enzyme is most active in autotrophically grown Chloroflexus aurantiacus at 57°C [Liu 2017]
Variants in Chloroflexus aurantiacus: N940V/K1106W/S1114R (the mutations increase the activity of C-terminal of the enzyme by 5.54fold as compared to the wild type) [Chang 2020]; for the efficient conversion of acetate to 3-hydroxypropionate(3-HP), heterologous mcr (encoding malonyl-CoA reductase) mutant N940V/K1106W/S1114R from Chloroflexus aurantiacus is initially introduced into Escherichia coli. Then, the acetate assimilating pathway and glyoxylate shunt pathway are activated by overexpressing acs (encoding acetyl-CoA synthetase) and deleting iclR (encoding the glyoxylate shunt pathway repressor). Because a key precursor malonyl-CoA is also consumed for fatty acid synthesis, carbon flux to fatty acid synthesis is inhibited by adding cerulenin, which dramatically improves 3-HP production. Method evaluation and optimization, overview [Lee 2018]; N940V/K1106W/S1114R (site-directed mutagenesis, the mutant shows increased enzyme activity compared to wild-type enzyme) [Lee 2018]; 3-hydroxypropionate (3HP) is an attractive platform chemical, serving as a precursor to a variety of commodity chemicals like acrylate and acrylamide, as well as a monomer of a biodegradable plastic. It can be used to establish a sustainable way to produce these commercially important chemicals and materials, fermentative production of 3HP is widely investigated in recent years. Reconstruction of the malonyl-CoA pathway in Escherichia coli employing acetyl-CoA carboxylase (ACC) for the conversion of acetyl-CoA into malonyl-CoA, which is converted into 3HP with a two-step reduction catalyzed by malonyl-CoA reductase (MCR) that converts malonyl-CoA to malonate semialdehyde and CoA, malonate semialdehyde is then reduced to 3-hydroxypropionic acid (EC 1.1.1.298). Redirection of carbon flux toward 3HP biosynthesis by metabolic engineering e.g. through manipulation of various regulation factors controlling central carbon metabolism, such as CsrB, SgrS and ArcA, or through inhibition of the activity of 3-oxoacyl-ACP synthase I and II with the antibiotic cerulenin to suppress fatty acids biosynthesis, or through improving catalysis of key enzymes, enhancing cofactor and energy supply, and promoting catalytic efficiency of MCR. Compared to Escherichia coli, Saccharomyces cerevisiae is the better host [Liu 2017]; the malonyl-CoA reductase pathway involving the enzyme is successfully constructed in Saccharomyces cerevisiae, developments in 3-hydroxypropionate production using yeast as an industrial host, method, overview. Requirement of improving the supply of the cofactor NADPH due to high expense of NADPH [Ji 2018]
Variants in Chloroflexus aurantiacus: production of 3-hydroxypropionate using a novel malonyl-CoA-mediated biosynthetic pathway in genetically engineered Escherichia coli strain. Heterologously coexpressing the mutant of malonyl-CoA reductase (MCR) from Chloroflexus aurantiacus and malonyl-CoA synthetase (MatB) from Rhodopseudomonas palustris in the Escherichia coli C43 (DE3) strain. To further enhance the production of 3-HP, native transhydrogenase (PntAB) and NAD kinase (YfjB) genes are expressed to increase the NADPH supply in Escherichia coli. The final genetically modified strain SGN78 shows a significant improvement in malonate utilization and produced 1.20 g/l of 3-HP in the flask culture. Identification of suitable malonate transporters in Rhodobacter capsulatus and Sinorhizobium meliloti, and coexpression of transporter MatB in Escherichia coli. The enzyme activity increases when the N-terminal and C-terminal regions of MCR are separated by fusing a flexible linker (GGGGS) between the two enzymatic units. Optimization of fermentation conditions and improvement of NADPH supply increase 3-HP production rate [Liang 2019]; N940V/K1106W/S1114R (site-directed mutagenesis, mutant N940V/K1106W/S1114R improves the catalytic efficiency by 14.2fold over the wild-type) [Liang 2019]; N940V/K1106W/S1114R (the mutations improve the catalytic efficiency by 14.2fold over the wild type) [Liang 2019]; engineering of type II methanotroph Methylosinus trichosporium strain OB3b for 3-hydroxypropionic acid (3HP) production by reconstructing malonyl-CoA pathway through heterologous expression of Chloroflexus aurantiacus malonyl-CoA reductase (MCR), a bifunctional enzyme. Engineering of the supply of malonyl-CoA precursors by overexpressing endogenous acetyl-CoA carboxylase (ACC), substantially enhancing the production of 3HP. Overexpression of biotin protein ligase (BPL) and malic enzyme (NADP+-ME) leads to 22.7% and 34.5% increase, respectively, in 3HP titer in ACC-overexpressing cells. Also, the acetyl-CoA carboxylation bypass route is reconstructed to improve 3HP productivity. Coexpression of methylmalonyl-CoA carboxyltransferase (MMC) of Propionibacterium freudenreichii and phosphoenolpyruvate carboxylase (PEPC), which provides the MMC precursor, further improves the 3HP titer. The highest 3HP production of 49 mg/l in the OB3b-MCRMP strain overexpressing MCR, MMC and PEPC results in a 2.4fold improvement of titer compared with that in the only MCR-overexpressing strain. 60.59 mg/l of 3HP are obatined in 42 h using the OB3b-MCRMP strain through bioreactor operation, with a 6.36fold increase of volumetric productivity compared than that in the flask cultures [Nguyen 2020]
Variants in Chloroflexus aurantiacus: enhancing 3-hydroxypropionic acid production in combination with sugar supply engineering by cell surface-display and metabolic engineering of Schizosaccharomyces pombe. 3-HP production from glucose and cellobiose via the malonyl-CoA pathway, the mcr gene, encoding the bifunctional malonyl-CoA reductase of Chloroflexus aurantiacus, is dissected into two functionally distinct fragments, and the activities of the encoded protein are balanced. The MCR-C fragment reduces malonyl-CoA to malonate semialdehyde, while the MCR-N fragment reduces malonate semialdehyde to 3-HP. To increase the cellular supply of malonyl-CoA and acetyl-CoA, genes encoding endogenous aldehyde dehydrogenase, acetyl-CoA synthase from Salmonella enterica, and endogenous pantothenate kinase are introduced. The resulting strain produces 3-HP at 1.0 g/l from a culture starting at a glucose concentration of 50 g/l. We also engineered the sugar supply by displaying beta-glucosidase (BGL) on the yeast cell surface. When grown on 50 g/l cellobiose, the beta-glucosidase-displaying strain consumes cellobiose efficiently and produces 3-HP at 3.5 g/l. Under fed-batch conditions starting from cellobiose, this strain produces 3-HP at up to 11.4 g/l, corresponding to a yield of 11.2% [Takayama 2018]
Subunits in Chloroflexus aurantiacus: dimer (2 * 145000, SDS-PAGE) [Huegler 2002]; x * 132000, SDS-PAGE [Liang 2019]; homodimer [Liang 2019]
Molecular weight in Chloroflexus aurantiacus: 145000 Da (2 * 145000, SDS-PAGE) [Huegler 2002]; 300000 Da (gel filtration) [Huegler 2002]
pH optimum in Chloroflexus aurantiacus: 7.8 [Huegler 2002]
Cloning in Chloroflexus aurantiacus: expressed in Pseudomonas denitrificans strain ATCC 13867 [Zhou 2020]; expressed in Escherichia coli BL21(DE3) cells [Lama 2021]; expressed in Corynebacterium glutamicum strain ATCC13032 [Chang 2020]; gene mcr, recombinant expression in Escherichia coli strain BL21(DE3), coexpression of acetyl-CoA synthetase [Lee 2018]; expressed in Escherichia coli C43 (DE3) cells [Liang 2019]; gene mcr, recombinant expression of MCR enzyme mutant in Escherichia coli strain CE43(DE3), coexpression with malonyl-CoA synthetase (MatB) from Rhodopseudomonas palustris, native transhydrogenase (PntAB), and NAD kinase (YfjB) [Liang 2019]; expressed in Schizosaccharomyces pombe strain SPHP334 [Suyama 2017]; expressed in Methylosinus trichosporium strain OB3b [Nguyen 2020]; gene mcr, recombinant expression of the Chloroflexus aurantiacus enzyme in Methylosinus trichosporium strain OB3b, subcloning in Escherichia coli strain DH5alpha [Nguyen 2020]; gene mcr, separate recombinant expression of the N- and C-terminal subdomains of the enzyme, MCR-C and MCR-N, in Schizosaccharomyces pombe strain FY12804/NBRP, coexpression of acetyl-CoA synthase, gene acsSE, and aldehyde dehydrogenase, gene atd1, under the control of the cam1 promoter [Takayama 2018]
Application in Chloroflexus aurantiacus: synthesis (the combination of Escherichia coli BL21(DE3) and pET28a carrying heterogeneous acetyl-CoA carboxylase (Acc) from Corynebacterium glutamicum and codon-optimized malonyl-CoA reductase (MCR) from Chloroflexus aurantiacus is the most efficient host-vector system for 3-hydroxypropionic acid production, and the highest concentration of 3-hydroxypropionic attained in shake flask cultivation reaches 1.80 g/l with induction at 0.25 mM IPTG and 25°C, and supplementation of NaHCO3 and biotin) [Cheng 2016]; synthesis (integration of multiple copies of malonyl-CoA reductase MCR and of phosphorylation-deficient acetyl-CoA carboxylase ACC1 genes into the genome of yeast increases 3-hydroxypropionic acid titer fivefold in comparison with single integration. Optimizing the supply of acetyl-CoA by overexpressing native pyruvate decarboxylase PDC1, aldehyde dehydrogenase ALD6, and acetyl-CoA synthase from Salmonella enterica SEacsL641P engineering the cofactor specificity of the glyceraldehyde-3-phosphate dehydrogenase to increase the intracellular production of NADPH at the expense of NADH improves 3-hydroxypropionic acid production and reduces formation of glycerol as by-product. The final strain produces 9.8 g per L 3-hydroxypropionic acid with a yield of 13% C-mol per C-mol glucose after 100 h in carbon-limited fed-batch cultivation at pH 5) [Kildegaard 2016]; synthesis (the enzyme is very useful for 3-hydroxypropionate biosynthesis and production) [Liu 2017]; synthesis (developments in 3-hydroxypropionate (HP) production involving the enzyme using Saccharomyces cerevisiae as an industrial host. By combining genome-scale engineering tools, malonyl-CoA biosensors and optimization of downstream fermentation, the production of 3-HP in yeast has the potential to reach or even exceed the yield of chemical production) [Ji 2018]
Names used in Chloroflexus aurantiacus: malonate-semialdehyde dehydrogenase [Strauss 1993]; MCR [Liu 2013, Zhou 2020, Lama 2021, Chang 2020, Lee 2018, Liu 2017, Ji 2018, Liang 2019, Suyama 2017, Nguyen 2020, Takayama 2018]; malonyl-CoA reductase [Zhou 2020, Lama 2021, Chang 2020, Liang 2019, Suyama 2017, Nguyen 2020]; see also EC 1.1.1.298 [Lee 2018, Liu 2017, Ji 2018, Liang 2019, Nguyen 2020, Takayama 2018]; malonyl-CoA reductase (UniProt) [Liu 2017, Ji 2018, Liang 2019, Takayama 2018]

Protein in Sulfurisphaera tokodaii: mcr (Q96YK1) [Alber 2006, Demmer 2013, Lan 2015]
Reaction and mechanism in Sulfurisphaera tokodaii: malonate semialdehyde + CoA + NADP+ = malonyl-CoA + NADPH + H+ (the protein acts as rigid template to press CoA and NADP into similar S-shaped, superimposable forms) [Demmer 2013]
Substrates and products in Sulfurisphaera tokodaii: malonate semialdehyde + coenzyme A + NADP+ <=> malonyl-CoA + NADPH + H+ [Alber 2006]; malonyl-CoA + NADPH + H+ <=> malonate semialdehyde + coenzyme A + NADP+ [Alber 2006]; succinate semialdehyde + coenzyme A + NADP+ <=> succinyl-CoA + NADPH + H+ [Alber 2006]; succinyl-CoA + NADPH + H+ <=> succinate semialdehyde + coenzyme A + NADP+ (at 25% of the rate with malonyl-CoA) [Alber 2006]; malonyl-CoA + NADPH + H+ -> malonate semialdehyde + CoA + NADP+ [Demmer 2013]; malonyl-CoA + NADPH + H+ -> malonate semialdehyde + CoA + NADP+ (structural analysis reveals an unexpected reaction cycle in which NADP+ and CoA successively occupy identical binding sites, proposed reaction mechanism) [Demmer 2013]; succinyl-CoA + NADPH + H+ -> succinic semialdehyde + CoA + NADP+ [Demmer 2013]
Cofactors in Sulfurisphaera tokodaii: coenzyme A [Alber 2006]; no cofactor: NADH, phosphate [Alber 2006]; NADP+ [Alber 2006]; NADPH [Alber 2006, Demmer 2013]
Metals and ions in Sulfurisphaera tokodaii: Mg2+ (2fold stimulation at 5 mM) [Alber 2006]; Mn2+ (2fold stimulation at 5 mM) [Alber 2006]
Activators (+) in Sulfurisphaera tokodaii: dithiothreitol (2fold stimulation at 5 mM) [Alber 2006]
Inhibitors (-) in Sulfurisphaera tokodaii: iodoacetamide [Alber 2006]
IC50 in Sulfurisphaera tokodaii: 0.04 mM for iodoacetamide (pH 7.8, 65°C) [Alber 2006]
KM in Sulfurisphaera tokodaii: 0.025 mM for NADPH (pH 7.8, 65°C) [Alber 2006]; 0.04 mM for malonyl-CoA (pH 7.8, 65°C) [Alber 2006]
kcat in Sulfurisphaera tokodaii: 2-8 s-1 for malonyl-CoA (per subunit, pH 7.8, 65°C) [Alber 2006]
Specific activity in Sulfurisphaera tokodaii: 44 µmol/min/mg (pH 7.8, 65°C) [Alber 2006]
Source tissue in Sulfurisphaera tokodaii: commercial preparation (codon-optimized gene) [Lan 2015]
Variants in Sulfurisphaera tokodaii: the crystallographic data indicate how to construct a bispecific cofactor binding site and to engineer a malonyl-CoA into methylmalonyl-CoA reductase for polyester building block production [Demmer 2013]; synthesis (heterologous expression of the malonyl-CoA dependent pathway genes malonyl-CoA reductase and malonate semialdehyde reductase enables Synechococcus elongatus to synthesize 3-hydroxypropionic acid to a final titer of 665 mg/l) [Lan 2015]
Subunits in Sulfurisphaera tokodaii: dimer (or tetramer, 2 * 39000, calculated, 2 * 45000, SDS-PAGE, enzyme contains bound RNA) [Alber 2006]; enzyme in its native state is associated with small RNA [Alber 2006]; tetramer (or dimer, 4 * 39000, calculated, 4 * 45000, SDS-PAGE, enzyme contains bound RNA) [Alber 2006]; homotetramer (organized as a dimer of two dimers) [Demmer 2013]
Molecular weight in Sulfurisphaera tokodaii: 39000 Da (or dimer, 4 * 39000, calculated, 4 * 45000, SDS-PAGE, enzyme contains bound RNA) [Alber 2006]; 39000 Da (or tetramer, 2 * 39000, calculated, 2 * 45000, SDS-PAGE, enzyme contains bound RNA) [Alber 2006]; 45000 Da (or dimer, 4 * 39000, calculated, 4 * 45000, SDS-PAGE, enzyme contains bound RNA) [Alber 2006]; 45000 Da (or tetramer, 2 * 39000, calculated, 2 * 45000, SDS-PAGE, enzyme contains bound RNA) [Alber 2006]; 160000 Da (gel filtration) [Alber 2006]
pH optimum in Sulfurisphaera tokodaii: 7.2 [Alber 2006]
pH range in Sulfurisphaera tokodaii: 6 (half-maximal activity) [Alber 2006]; 8 (half-maximal activity) [Alber 2006]
Crystal structure in Sulfurisphaera tokodaii: malonyl-CoA reductase in the substrate-free state at 2.05 A resolution and in complex with NADP+ at 1.9 A resolution and in complex with CoA at 2.4 A resolution [Demmer 2013]; sitting drop method, 18°C [Demmer 2013]
Cloning in Sulfurisphaera tokodaii: expression in Escherichia coli [Alber 2006]; Escherichia coli Rosetta 2 cells transformed with pTrc99A-Mcr plasmid harbouring mcr gene from Sulfolobus tokodaii [Demmer 2013]
Purification in Sulfurisphaera tokodaii: recombinant protein [Alber 2006]; recombinant enzyme purified by heat precipitation at 85°C and concentration by ultrafiltration, gel filtration chromatography using a Superdex 200 HR 26/60 gel filtration column and Resource phenyl chromatography using a Resource phenyl column [Demmer 2013]
Application in Sulfurisphaera tokodaii: biotechnology (the crystallographic data indicate how to construct a bispecific cofactor binding site and to engineer a malonyl-CoA into methylmalonyl-CoA reductase for polyester building block production) [Demmer 2013]; synthesis (MCR is of biotechnological interest for the synthesis of polyester building blocks) [Demmer 2013]
Names used in Sulfurisphaera tokodaii: malonyl-CoA reductase [Demmer 2013]; MCR [Demmer 2013]

Protein in Erythrobacter dokdonensis: A0A1A7BFR5 (A0A1A7BFR5: Porphyrobacter dokdonensis) [Son 2020]
Natural substrates and products in Erythrobacter dokdonensis: malonate semialdehyde + NADPH + H+ -> 3-hydroxypropionic acid + NADP+ [Son 2020]; malonyl-CoA + NADPH + H+ -> malonate semialdehyde + CoA + NADP+ [Son 2020]
Substrates and products in Erythrobacter dokdonensis: the bifunctional malonyl-CoA reductase catalyzes the formation of malonate semialdehyde from malonyl-CoA, and the reduction of malonate semialdehyde to 3-hydroxypropionate, cf. EC 1.1.1.298, molecular mechanism of the conversion of malonyl-CoA to 3-HP in the bacterial 3-HP pathway, substrate binding docking simulations, overview [Son 2020]
Cofactors in Erythrobacter dokdonensis: NADPH [Son 2020]; NADPH (the NADPH cofactor bound in MCR N-terminal domain is stabilized by hydrogen bonds with the side chains of Arg55, Arg59, Asp84, Asn151, Tyr744 and Lys195, and the main chains of Asn34, Leu35, Gly85, Asn111, Gly113 and Ile224, and by interaction with C-terminal resdiues by hydrogen bonds with the side chains of Ser88, Arg611, Arg612, Asp646, Tyr744 and Lys748, and the main chains of Ser588, Ala589, Ile591, Arg611, Arg612, Val647, Asn673 and Val776, cofactor binding site structure, overview) [Son 2020]
Metals and ions in Erythrobacter dokdonensis: Mg2+ (1 mM used in assay conditions) [Son 2020]
Function in Erythrobacter dokdonensis: evolution (distribution of bifunctional MCR in bacteria and comparison with archaeal MCR and MSAR, overview) [Son 2020]; metabolism (enzymes involved in archaeal and bacterial 3-HP pathway and their structures, overview) [Son 2020]; Tyr191 is the catalytic residue, active site structure, substrate binding mode, overview. Structure comparison with the archaeal MCR from Sulfurisphaera tokodaii (StMCR) [Son 2020]
Variants in Erythrobacter dokdonensis: I798A (the mutant of the C-terminal domain shows less than 30% activity as compared to the wild type enzyme) [Son 2020]; K195A (the mutant of the N-terminal domain is almost completely inactive as compared to the wild type enzyme) [Son 2020]; K748A (the mutant of the C-terminal domain is almost completely inactive as compared to the wild type enzyme) [Son 2020]; K802A (the mutant of the C-terminal domain shows about 95% activity as compared to the wild type enzyme) [Son 2020]; K926A (the mutant of the C-terminal domain shows about 90% activity as compared to the wild type enzyme) [Son 2020]; L790A (inactive) [Son 2020]; M662A (the mutant of the C-terminal domain is almost completely inactive as compared to the wild type enzyme) [Son 2020]; N740A (the mutant of the C-terminal domain shows about 15% activity as compared to the wild type enzyme) [Son 2020]; N805A (the mutant of the C-terminal domain shows less than 60% activity as compared to the wild type enzyme) [Son 2020]; R1166A (the mutant of the C-terminal domain shows less than 20% activity as compared to the wild type enzyme) [Son 2020]; R188A (the mutant of the N-terminal domain shows less than 10% activity as compared to the wild type enzyme) [Son 2020]; R741A (the mutant of the C-terminal domain shows less than 5% activity as compared to the wild type enzyme) [Son 2020]; R780A (the mutant of the C-terminal domain is almost completely inactive as compared to the wild type enzyme) [Son 2020]; R794A (the mutant of the C-terminal domain is almost completely inactive as compared to the wild type enzyme) [Son 2020]; S726A (the mutant of the C-terminal domain is almost completely inactive as compared to the wild type enzyme) [Son 2020]; T178A (the mutant of the N-terminal domain is almost completely inactive as compared to the wild type enzyme) [Son 2020]; Y185A (the mutant of the N-terminal domain shows less than 20% activity as compared to the wild type enzyme) [Son 2020]; Y191A (the mutant of the N-terminal domain shows less than 10% activity as compared to the wild type enzyme) [Son 2020]; Y738A (the mutant of the C-terminal domain shows about 10% activity as compared to the wild type enzyme) [Son 2020]; Y744A (the mutant of the C-terminal domain shows less than 5% activity as compared to the wild type enzyme) [Son 2020]
Subunits in Erythrobacter dokdonensis: homodimer (x-ray crystallography) [Son 2020]; homodimer (subunit structures and interaction analysis) [Son 2020]; olecular architecture of the full-length MCR, modeling, overview [Son 2020]
Molecular weight in Erythrobacter dokdonensis: 265000 Da (gel filtration) [Son 2020]
Crystal structure in Erythrobacter dokdonensis: crystallization trials of the full-length MCR fail, thus production of the N-terminal domain (MCRND, Met1-Pro567) and the C-terminal domain (MCRCD, Gly568-Val1230) separately, X-ray diffraction structure determination and analysis at resolutions of 2.20 and 1.80 A, respectively, by a single-wavelength anomalous dispersion (SAD) method [Son 2020]; N-terminal domain, hanging drop vapor diffusion method, using 10% (w/v) PEG3350, 200 mM lithium sulfate, 100 mM Tris-HCl, pH 8.0. C-terminal domain, hanging drop vapor diffusion method, using 1.6 M lithium sulfate and 100 mM HEPES, pH 8.0 [Son 2020]
Cloning in Erythrobacter dokdonensis: expressed in Escherichia coli BL21(DE3) cells [Son 2020]
Purification in Erythrobacter dokdonensis: Ni-NTA agarose column chromatography and Sephacryl S-300 gel filtration [Son 2020]
Names used in Erythrobacter dokdonensis: bi-functional malonyl-CoA reductase [Son 2020]; malonate semialdehyde reductase [Son 2020]; malonyl-CoA reductase [Son 2020]; MCR [Son 2020]; see also EC 1.1.1.298 [Son 2020]; MSAR [Son 2020]

References:
[Strauss 1993] Strauss, G.; Fuchs, G. Enzymes of a novel autotrophic carbon dioxide fixation pathway in the phototrophic bacterium Chloroflexus aurantiacus, the 3-hydroxypropionate cycle (1993), Eur. J. Biochem., 215, 633-643.
[Huegler 2002] Huegler, M.; Menendez, C.; Schaegger, H.; Fuchs, G. Malonyl-coenzyme A reductase from Chloroflexus aurantiacus, a key enzyme of the 3-hydroxypropionate cycle for autotrophic CO(2) fixation (2002), J. Bacteriol., 184, 2404-2410.
[Alber 2006] Alber, B.; Olinger, M.; Rieder, A.; Kockelkorn, D.; Jobst, B.; Hägler, M.; Fuchs, G. Malonyl-coenzyme A reductase in the modified 3-hydroxypropionate cycle for autotrophic carbon fixation in archaeal Metallosphaera and Sulfolobus spp (2006), J. Bacteriol., 188, 8551-8559.
[Demmer 2013] Demmer, U.; Warkentin, E.; Srivastava, A.; Kockelkorn, D.; Pötter, M.; Marx, A.; Fuchs, G.; Ermler, U. Structural basis for a bispecific NADP+ and CoA binding site in an archaeal malonyl-coenzyme A reductase (2013), J. Biol. Chem., 288, 6363-6370.
[Cheng 2016] Cheng, Z.; Jiang, J.; Wu, H.; Li, Z.; Ye, Q. Enhanced production of 3-hydroxypropionic acid from glucose via malonyl-CoA pathway by engineered Escherichia coli (2016), Biores. Technol., 200, 897-904.
[Lan 2015] Lan, E.I.; Chuang, D.S.; Shen, C.R.; Lee, A.M.; Ro, S.Y.; Liao, J.C. Metabolic engineering of cyanobacteria for photosynthetic 3-hydroxypropionic acid production from CO2 using Synechococcus elongatus PCC 7942 (2015), Metab. Eng., 31, 163-170.
[Kildegaard 2016] Kildegaard, K.; Jensen, N.; Schneider, K.; Czarnotta, E.; Özdemir, E.; Klein, T.; Maury, J.; Ebert, B.; Christensen, H.; Chen, Y.; Kim, I.; Herrgard, M.; Blank, L.; Forster, J.; Nielsen, J.; Borodina, I. Engineering and systems-level analysis of Saccharomyces cerevisiae for production of 3-hydroxypropionic acid via malonyl-CoA reductase-dependent pathway (2016), Microb. Cell Fact., 15, 53.
[Liu 2013] Liu, C.; Wang, Q.; Xian, M.; Ding, Y.; Zhao, G. Dissection of malonyl-coenzyme A reductase of Chloroflexus aurantiacus results in enzyme activity improvement (2013), PLoS ONE, 8, e75554.
[Zhou 2020] Zhou, S.; Lama, S.; Jiang, J.; Sankaranarayanan, M.; Park, S. Use of acetate for the production of 3-hydroxypropionic acid by metabolically-engineered Pseudomonas denitrificans (2020), Biores. Technol., 307, 123194 .
[Lama 2021] Lama, S.; Kim, Y.; Nguyen, D.T.; Im, C.H.; Sankaranarayanan, M.; Park, S. Production of 3-hydroxypropionic acid from acetate using metabolically-engineered and glucose-grown Escherichia coli (2021), Biores. Technol., 320, 124362 .
[Chang 2020] Chang, Z.; Dai, W.; Mao, Y.; Cui, Z.; Wang, Z.; Chen, T. Engineering Corynebacterium glutamicum for the efficient production of 3-hydroxypropionic acid from a mixture of glucose and acetate via the malonyl-CoA pathway (2020), Catalysts, 10, 203 .
[Lee 2018] Lee, J.; Cha, S.; Kang, C.; Lee, G.; Lim, H.; Jung, G. Efficient conversion of acetate to 3-hydroxypropionic acid by engineered Escherichia coli (2018), Catalysts, 8, 525 .
[Liu 2017] Liu, C.; Ding, Y.; Xian, M.; Liu, M.; Liu, H.; Ma, Q.; Zhao, G. Malonyl-CoA pathway a promising route for 3-hydroxypropionate biosynthesis (2017), Crit. Rev. Biotechnol., 37, 933-941 .
[Son 2020] Son, H.F.; Kim, S.; Seo, H.; Hong, J.; Lee, D.; Jin, K.S.; Park, S.; Kim, K.J. Structural insight into bi-functional malonyl-CoA reductase (2020), Environ. Microbiol., 22, 752-765 .
[Ji 2018] Ji, R.Y.; Ding, Y.; Shi, T.Q.; Lin, L.; Huang, H.; Gao, Z.; Ji, X.J. Metabolic engineering of yeast for the production of 3-hydroxypropionic acid (2018), Front. Microbiol., 9, 2185 .
[Liang 2019] Liang, B.; Sun, G.; Wang, Z.; Xiao, J.; Yang, J. Production of 3-hydroxypropionate using a novel malonyl-CoA-mediated biosynthetic pathway in genetically engineered E. coli strain (2019), Green Chem., 21, 6103-6115 .
[Suyama 2017] Suyama, A.; Higuchi, Y.; Urushihara, M.; Maeda, Y.; Takegawa, K. Production of 3-hydroxypropionic acid via the malonyl-CoA pathway using recombinant fission yeast strains (2017), J. Biosci. Bioeng., 124, 392-399 .
[Nguyen 2020] Nguyen, D.T.N.; Lee, O.K.; Lim, C.; Lee, J.; Na, J.G.; Lee, E.Y. Metabolic engineering of type II methanotroph, Methylosinus trichosporium OB3b, for production of 3-hydroxypropionic acid from methane via a malonyl-CoA reductase-dependent pathway (2020), Metab. Eng., 59, 142-150 .
[Takayama 2018] Takayama, S.; Ozaki, A.; Konishi, R.; Otomo, C.; Kishida, M.; Hirata, Y.; Matsumoto, T.; Tanaka, T.; Kondo, A. Enhancing 3-hydroxypropionic acid production in combination with sugar supply engineering by cell surface-display and metabolic engineering of Schizosaccharomyces pombe (2018), Microb. Cell Fact., 17, 176 .